Reactions and enzymes of one metabolic pathway
- oligo-1,6-glucosidase (EC 3.2.1.10) [Homo sapiens SI; Mus musculus Sis; Saccharomyces cerevisiae S288C IMA2, IMA5, IMA3, IMA1, IMA4; Bacillus subtilis subsp. subtilis str. 168 malL, ycdG, yugT]; alpha-glucosidase (EC 3.2.1.20) [Homo sapiens GANC, GAA, MGAM; Mus musculus Ganc, Gaa; Saccharomyces cerevisiae S288C MAL12, MAL32; Escherichia coli K-12 malZ]; alpha,alpha-trehalase (EC 3.2.1.28) [Homo sapiens TREH; Mus musculus Treh; Saccharomyces cerevisiae S288C ATH1, NTH1, NTH2; Escherichia coli K-12 treA, treF; Arabidopsis thaliana TRE1]; glucan 1,4-alpha-glucosidase (EC 3.2.1.3) [Homo sapiens MGAM2; Saccharomyces cerevisiae S288C SGA1]: alpha,alpha-trehalose + H2O = beta-D-glucose + alpha-D-glucose
   note: natural substrates
   ids: KEGG R00010,R06103; MetaCyc TREHALA-RXN; SABIO-RK 11797,6476; BRENDA BR15991,BS259712,BS370855,BS370856
- maltose epimerase (EC 5.1.3.21); Aldose 1-epimerase (EC 5.1.3.3) [Homo sapiens GALM; Mus musculus Galm; Saccharomyces cerevisiae S288C GAL10; Escherichia coli K-12 galM; Bacillus subtilis subsp. subtilis str. 168 galM]; no enzyme assigned: alpha-D-glucose = beta-D-glucose
   note: natural substrates
   ids: KEGG R01602; MetaCyc ALDOSE-1-EPIMERASE-RXN,RXN-14352,RXN0-7077,TRANS-RXN0-574,TRANS-RXN66-1155; SABIO-RK 1750; BRENDA BR197
Gene names in square brackets are Swiss-Prot proteins with that EC number.

Pathway: trehalose degradation VI (periplasmic) (MetaCyc pathway; reactions matched in BKMS-react)